Pyropheophorbide a (cpd18047) in ModelSEED biochemistry

formula C33H33N4O3, charge -1; SMILES C=Cc1c2[nH]c(c1C)/C=C1\N=C(C3=CC(=O)c4c3[nH]c(c4C)/C=c3\[nH]/c(c(C)c3CC)=C\2)[C@@H](CCC(=O)[O-])[C@@H]1C; InChIKey OVZDPVSNAWTXPC-FZGHSMIBSA-M

Synonyms: 3-[(3S,4S)-9-ethenyl-14-ethyl-4,8,13,18-tetramethyl-20-oxophorbin-3-yl]propanoate

KEGG C18064; MetaCyc CPD-10296; ChEBI 58742; BiGG pyphphbda

Formed in:
- H2O + Pheophorbide a => CO2 + Methanol + Pyropheophorbide a (rxn13971, EC 3.1.1.82)
- H+ + C-132-Carboxypyropheophorbide a => CO2 + Pyropheophorbide a (rxn15885, EC 3.1.1.82)
- 3 H+ + Pheophorbide a <=> Pyropheophorbide a + methyl formate (rxn35408)
- Pheophorbide a <=> Pyropheophorbide a (rxn45947)